Organism: Pseudomonas aeruginosa PAO1
Location: Cytoplasmic
General function: phenazine biosynthetic process, aromatic amino acid family biosynthetic process
Specific function: 3-deoxy-7-phosphoheptulonate synthase activity

Protein: phenazine biosynthesis protein PhzC (phzC1, PA4212)